GPR85 (Homo sapiens): relations recorded in Comparative Toxicogenomics Database
This database curates links between chemicals and genes. Its gene-to-gene pairs are inferred by rule, often only because both genes are linked to the same chemical, so the cited papers may not show a direct effect.

GPR85 has its expression controlled by NOG [PMID 27188386].
GPR85 is affected by acrylamide [PMID 32763439]; aflatoxin B1 [PMID 27153756]; benzo[a]pyrene [PMID 27901495, 32234424]; dorsomorphin [PMID 27188386]; methylmercury chloride [PMID 28001369]; paracetamol [PMID 26690555]; sulforaphane [PMID 26833863]; sunitinib [PMID 31533062]; trichostatin A [PMID 24935251]; triclosan [PMID 30510588]; valproic acid [PMID 23179753, 24383497, 24935251, 25979313, 26272509, 27188386 and 1 more]; vorinostat [PMID 27188386].